XPT1, xanthine phosphoribosyltransferase (Saccharomyces cerevisiae S288c)
============================================================

Lipid-related gene in the LIPID MAPS Proteome Database (LMP006946). Gene ID 853597. UniProt P47165.

Synonyms: -
EC Number: 2.4.2.-;
Function: May act as a xanthine phosphoribosyltransferase involved in the synthesis of purine nucleotides. Such activity is however unclear in vivo
Function: May act as a xanthine phosphoribosyltransferase involved in the synthesis of purine nucleotides. Such activity is however unclear in vivo. {ECO:0000269 PubMed:10217799}.
Subcellular Location: Cytoplasm .
Subcellular Location: Cytoplasm {ECO:0000269 PubMed:14562095}.
BioCyc pathways: adenine and adenosine salvage IV; guanine and guanosine salvage I; salvage pathways of adenine, hypoxanthine and their nucleosides; salvage pathways of guanine, xanthine and their nucleosides; superpathway of purine nucleosides salvage; xanthine and xanthosine salvage
GO function: hypoxanthine phosphoribosyltransferase activity (IGI); xanthine phosphoribosyltransferase activity (IMP)
GO process: hypoxanthine metabolic process (IGI); nucleoside metabolic process (IEA); XMP salvage (IMP)
GO component: cytoplasm (IEA)
Domains: Phosphoribosyltransferase domain; Phosphoribosyltransferase-like